Causal activity model. Organism: Homo sapiens.

1. beta3-adrenergic receptor activity, enabled by ADRB3 [direct assay: PMID 10207024]
   input: GNAI1 [PMID 10207024]
   occurs in: plasma membrane [GO_REF:0000033]
   part of: positive regulation of ERK1 and ERK2 cascade (part of positive regulation of lipid catabolic process) [PMID 10207024]
   small-molecule activator (+): (R)-noradrenaline(1+)
   directly positively regulates (+) step 2 (GNAI1 G protein activity) [direct assay: PMID 37963465]

2. G protein activity, enabled by GNAI1 [direct assay: PMID 33762731]
   occurs in: cytoplasmic side of plasma membrane [PMID 17635935]
   part of: adenylate cyclase-inhibiting G protein-coupled receptor signaling pathway [PMID 34239069]
   directly negatively regulates (-) step 3 (ADCY6 adenylate cyclase activity) [sequence similarity: GO_REF:0000024]

3. adenylate cyclase activity, enabled by ADCY6 [direct assay: PMID 17916776, PMID 23842570]
   output: 3',5'-cyclic AMP [PMID 17916776, PMID 23842570]
   part of: adenylate cyclase-inhibiting G protein-coupled receptor signaling pathway [GO_REF:0000024]

Gene products: ADCY6, ADRB3, GNAI1

Model: Signaling by noradrenaline mediated by ADRB3 receptor via G-alpha-i (inhibititory)_Lipolysis (Human)